Early elongation complex with hyperphosphorylated (Early elongation complex with hyperphosphorylated Pol II CTD [nucleoplasm])
Signalling relations curated in SPIKE. Organism: Homo sapiens.
Generated from Reactome Early_elongation_complex_with_hyperphosphorylated_Pol_II_CTD__nucleoplasm_1

- Complex with members: NELF complex, RNA Polymerase II (unphosphorylated):TFIIF complex, DSIF complex, CTDP1, P-TEFb complex